Reaction: 1,2-Diacyl-sn-glycerol (1-(9Z)-octadecenoyl,2-(11Z)-octadecenoyl, 18:1(9Z)/18:1(11Z)) + 1-(11Z)-octadecenoyl,2-(9Z)-octadecenoyl-sn-glycerol 3-phosphate = 1-octadec-11-enoyl-sn-glycerol 3-phosphate + TG(18:1(9Z)/18:1(11Z)/18:1(9Z))[iso3]
Not balanced or not checked.
Compounds:
- 1,2-Diacyl-sn-glycerol (1-(9Z)-octadecenoyl,2-(11Z)-octadecenoyl, 18:1(9Z)/18:1(11Z)) (MNXM145573; biggM:12dgr1819Z18111Z)
- 1-(11Z)-octadecenoyl,2-(9Z)-octadecenoyl-sn-glycerol 3-phosphate (MNXM145677; biggM:pa18111Z1819Z)
- 1-octadec-11-enoyl-sn-glycerol 3-phosphate (MNXM732146; seedM:cpd15328)
- TG(18:1(9Z)/18:1(11Z)/18:1(9Z))[iso3] (MNXM85618; chebi:88970), C57H104O6, charge 0, SMILES CCCCCC/C=C\CCCCCCCCCC(=O)OC(COC(=O)CCCCCCC/C=C\CCCCCCCC)COC(=O)CCCCCCC/C=C\CCCCCCCC

The same reaction in each source database:
- ModelSEED: 1,2-Diacyl-sn-glycerol (1-(9Z)-octadecenoyl,2-(11Z)-octadecenoyl, 18:1(9Z)/18:1(11Z)) + 1-(11Z)-octadecenoyl,2-(9Z)-octadecenoyl-sn-glycerol 3-phosphate = 1-octadec-11-enoyl-sn-glycerol 3-phosphate + Triacylglycerol (18:1(9Z)/18:1(11Z)/18:1(9Z))

Names: phospholipid: diacylglycerol acyltransferase (18:1(9Z)); R_PLDAGAT1819Z18111Z1819Z3

Source identifiers: ModelSEED rxn35073
MetaNetX MNXR180829
